MYHAS (Homo sapiens): relations recorded in Comparative Toxicogenomics Database

MYHAS is affected by Aflatoxin B2 alpha [PMID 30157460]; benzo[a]pyrene [PMID 30157460]; benzo[e]pyrene [PMID 30157460]; methapyrilene [PMID 30157460].